Source: MetaCyc pathway diagram

Processes:
1. 2-oxoglutarate + ile <=> (S)-3-methyl-2-oxopentanoate + glu
   catalysed by: IlvE; branched-chain amino acid aminotransferase
2. (S)-3-methyl-2-oxopentanoate + NAD+ + coenzyme A => NADH + 2-methylbutanoyl-CoA + CO2
   catalysed by: branched-chain α-keto acid dehydrogenase complex (lipoamide acyltransferase component subunit, 2-keto-isovalerate dehydrogenase component α subunit, 2-keto-isovalerate dehydrogenase component β subunit, PdhD); branched-chain α-keto acid dehydrogenase complex (branched-chain α-keto acid dehydrogenase complex E2 component subunit, branched-chain α-keto acid dehydrogenase E1 component β subunit, dihydrolipoyl dehydrogenase monomer, branched-chain α-keto acid dehydrogenase E1 component α subunit)
3. 2-methylbutanoyl-CoA + an oxidized electron-transfer flavoprotein + H+ => a reduced electron-transfer flavoprotein + (E)-2-methylcrotonoyl-CoA
   catalysed by: AcdH; 2-methyl branched-chain acyl-CoA dehydrogenase (needs or is activated by FAD) (inhibited by Ag2+, Hg2+, (E)-2-methylcrotonoyl-CoA, acetoacetyl-CoA); 2-methylacyl-CoA dehydrogenase
4. (E)-2-methylcrotonoyl-CoA + H2O <=> (2S,3S)-3-hydroxy-2-methylbutanoyl-CoA
   catalysed by: short chain enoyl-CoA hydratase; Ech (inhibited by propanoyl-CoA, 3-methylcrotonyl-CoA, acetoacetyl-CoA, acetyl-CoA)
5. (2S,3S)-3-hydroxy-2-methylbutanoyl-CoA + NAD+ => NADH + H+ + 2-methylacetoacetyl-CoA
   catalysed by: 2-methylacetoacetyl-coenzyme A reductase (inhibited by acetyl-CoA [mitochondrial matrix]); 3-hydroxy-2-methylbutyryl-CoA dehydrogenase
6. acetyl-CoA + propanoyl-CoA <=> coenzyme A + 2-methylacetoacetyl-CoA
   catalysed by: 3-ketoacyl-CoA thiolase / 3-oxoacyl CoA thiolase; mitochondrial acetyl-CoA acetyltransferase (needs or is activated by K+ [mitochondrial matrix])

The pathway described above is: L-isoleucine degradation I

Identifier: ILEUDEG-PWY
